Reaction: L-2-amino-5-phosphono-3-cis-pentenoate + 2-Oxo-carboxylates = 2-keto-5-phospho-3-cis-pentenoate + L-Amino-Acids
Not balanced or not checked.
Compounds:
- L-2-amino-5-phosphono-3-cis-pentenoate (MNXM147494; metacycM:CPD-16790), C5H9NO5P, charge -1, SMILES [NH3+][C@@H](/C=C\CP(=O)([O-])O)C(=O)[O-]
- 2-Oxo-carboxylates (MNXM481104; seedM:cpd21904), C2O3*, charge -1, SMILES [*]C(=O)C(=O)[O-]
- 2-keto-5-phospho-3-cis-pentenoate (MNXM147730; metacycM:CPD-16793), C5H5O6P, charge -2, SMILES O=C([O-])C(=O)/C=C\CP(=O)([O-])O
- L-Amino-Acids (MNXM527727; seedM:cpd27352), C2H4NO2*, charge 0, SMILES [*][C@H]([NH3+])C(=O)[O-]

The same reaction in each source database:
- ModelSEED: L-Amino-Acids + 2-keto-5-phospho-3-cis-pentenoate = 2-Oxo-carboxylates + 2-amino-5-phosphono-3-pentenoate

Names: 2-keto-5-phosphono-3-cis-pentanoate aminotransferase

Source identifiers: ModelSEED rxn43792
MetaNetX MNXR185372
